A glycan

[Properties]
Mass: 898.8 (Cer)
Composition: (Gal)1 (GalNAc)1 (Glc)1 (Neu5Ac)1 (S)1 (Cer)1

This glycan is (Gal)1 (GalNAc)1 (Glc)1 (Neu5Ac)1 (S)1 (Cer)1.
KEGG glycan G12249

[Cross-references]
CCSD
GlyTouCan: G86433UB
JCGGDB: JCGG-STR028847
